# stage III sporulation protein AF
KEGG ortholog K06395
Symbol: spoIIIAF

## Genes in model organisms
Bacillus subtilis subsp. subtilis 168: spoIIIAF
